A compound

## Properties
- Formula: C22H21Br4N3O8
- Exact mass: 770.8062
- Mol weight: 775.0334

The compound described above: Fistularin 1
KEGG compound C17160

## Cross-references
- CAS: 73622-20-5
- PubChem: 96023603
- ChEBI: 80950
- NIKKAJI: J670.264C
